IL36A: pathway-derived functional interactions
Reactome functional interaction network. Organism: Homo sapiens.

- IL36A is functionally linked, without direction, to [same complex, shared input] IL1RAP.
- IL36A is inhibited by (-) [inhibition, same complex, shared input] IL1RL2.
- IL36A is inhibited by (-) [inhibition] IL1F10, IL36RN.